Pathway figure: Immune checkpoint inhibitors for hepatocellular carcinoma
Paper: Immune checkpoint inhibitors for hepatocellular carcinoma. Christopher E Jensen, et al. Hepat Oncol. 2016 Aug;3(3):201-211. PMC6095178, F1

Caption: (A) Activation of T cells requires recognition of antigen by the TCR in the context of an MHC molecule. MHC-II is involved in CD4 (helper) T-cell activation and is found on the surface of APCs, while MHC-I is involved in CD8 (cytotoxic) T-cell activation and is found on the surface of all nucleated cells. The intensity of the signaling downstream of this primary stimulus is modulated by several other cell surface receptors, two off which are shown here in simplified schematic. (B) CD28 is an example of a costimulatory receptor, which enhances stimulatory signaling in T cells upon binding to its ligand B7 on APCs. (C) By contrast, immune checkpoints, such as PD-1 and CTLA-4, are coinhibitory receptors, which diminish T-cell activation. Upon binding to its ligand (PD-L1), PD-1 inhibits T-cell activation and can promote T-cell apoptosis, thereby resulting in reduced T-cell mediated immune responses and, in the setting of malignancy, tumor cell survival via inhibition of cell death. (D) Immune checkpoint inhibitors (such as nivolumab and pembrolizumab) are monoclonal antibodies that block these coinhibitory receptors. Disruption of these inhibitory pathways can tip the intracellular signaling balance toward T-cell activation, thereby promoting T-cell-mediated killing of cancer cells. The broad mechanics of the CTLA-4 pathway and its inhibitors are similar to those diagramed above for PD-1, though CTLA-4 also directly binds to B7 (not shown), thereby also competitively inhibiting CD28.APC: Antigen-presenting cell; TCR: T-cell receptor.
